Curated chemical-gene interactions, Comparative Toxicogenomics Database
Organism: organism not stated

Interactions in context:
- the compound binds to and results in decreased activity of P2RX7 protein (PMID 21320518)

Compound: CE 224,535 (MeSH C562356)
